EC 4.2.1.145: capreomycidine synthase

Reaction catalysed:
- (2S,3S)-hydroxyarginine = (2S,3R)-capreomycidine + H2O
Comments:
- The enzyme is involved in the biosynthesis of the cyclic pentapeptide antibiotic viomycin.
Class: Lyases (EC 4.-.-.-) > Carbon-oxygen lyases (EC 4.2.-.-) > Hydro-lyases (EC 4.2.1.-)
Rhea reactions: (2S,3S)-hydroxyarginine = (2S,3R)-capreomycidine + H2O (RHEA:38159)
Cofactors recorded on its proteins: pyridoxal 5'-phosphate (1)
Pathways recorded on its proteins:
- Antibiotic biosynthesis (1)

Swiss-Prot proteins (1 in 1 organisms):
- Streptomyces vinaceus: vioD (Q84CG1)
